FYVE, RhoGEF and PH domain-containing protein 3 (gene FGD3, UniProt Q5JSP0, HMDBP08392); also called Zinc finger FYVE domain-containing protein 5

Organism: Homo sapiens
Location: Cytoplasm; Cytoplasm (Probable); cytoskeleton (Probable)
General function: Involved in Rho guanyl-nucleotide exchange factor activity
Specific function: Promotes the formation of filopodia. May activate CDC42, a member of the Ras-like family of Rho- and Rac proteins, by exchanging bound GDP for free GTP. Plays a role in regulating the actin cytoskeleton and cell shape
Domains: PH (PF00169), FYVE (PF01363), RhoGEF (PF00621)

Associated metabolites:
Guanosine triphosphate

Gene Ontology:
Component: cell part; intracellular
Function: cation binding; rho guanyl-nucleotide exchange factor activity; ras guanyl-nucleotide exchange factor activity; small gtpase regulator activity; gtpase regulator activity; nucleoside-triphosphatase regulator activity; enzyme regulator activity; zinc ion binding; transition metal ion binding; binding; metal ion binding; ion binding
Process: regulation of cellular process; regulation of biological process; biological regulation; regulation of cell communication; regulation of signal transduction; regulation of small gtpase mediated signal transduction; regulation of ras protein signal transduction; regulation of rho protein signal transduction

References:
PMID 15489334, PMID 19690332, PMID 18088087, PMID 15164053